Histone-lysine N-methyltransferase SUV420H1 (gene SUV420H1, UniProt Q4FZB7, HMDBP09038, locus 11q13.2); also called Lysine N-methyltransferase 5B, Su(var)4-20 homolog 1, Suppressor of variegation 4-20 homolog 1, Suv4-20h1

Organism: Homo sapiens
EC: 2.1.1.362, 2.1.1.361
Location: Nucleus; Chromosome
General function: Involved in protein binding
Specific function: Histone methyltransferase that specifically trimethylates 'Lys-20' of histone H4. H4 'Lys-20' trimethylation represents a specific tag for epigenetic transcriptional repression. Mainly functions in pericentric heterochromatin regions, thereby playing a central role in the establishment of constitutive heterochromatin in these regions. SUV420H1 is targeted to histone H3 via its interaction with RB1 family proteins (RB1, RBL1 and RBL2) (By similarity).
Domains: SET (PF00856)

Reactions
S-Adenosylmethionine + L-lysine-[histone] = S-Adenosylhomocysteine + N(6)-methyl-L-lysine-[histone] (experimental data)
Protein lysine + S-Adenosylmethionine = Protein N6-methyl-L-lysine + S-Adenosylhomocysteine (experimental data; R03875)
S-Adenosylmethionine + Protein N6-methyl-L-lysine = S-Adenosylhomocysteine + Protein N6,N6-dimethyl-L-lysine (experimental data; R04866)
S-Adenosylmethionine + Protein N6,N6-dimethyl-L-lysine = S-Adenosylhomocysteine + Protein N6,N6,N6-trimethyl-L-lysine (experimental data; R04867)

Associated metabolites
S-Adenosylmethionine; S-Adenosylhomocysteine

Pathways
Lysine degradation (map00310)

Gene Ontology
Biological process: histone H4-K20 trimethylation; transcription, DNA-dependent; regulation of transcription, DNA-dependent
Cellular component: condensed nuclear chromosome, centromeric region
Molecular function: histone-lysine N-methyltransferase activity; histone methyltransferase activity (H4-K20 specific)

References
PMID 14702039, PMID 15489334, PMID 17974005, PMID 16554811, PMID 10810093, PMID 11401438, PMID 16322686